MNXR96846: Core oligosaccharide lipid A transport via vector (periplasm to extracellular)

Reaction: Core oligosaccharide lipid A (MNXM47647) [side 1] = Core oligosaccharide lipid A (MNXM47647) [side 2]
Mass and charge balanced. Transport between compartments.
Compounds:
- Core oligosaccharide lipid A (MNXM47647; biggM:colipa), C176H307N2O100P4, charge -7, SMILES CCCCCCCCCCCCCC(=O)OC(CCCCCCCCCCC)CC(=O)OC1C(NC(=O)CC(CCCCCCCCCCC)OC(=O)CCCCCCCCCCC)C(OCC2OC(OP(=O)([O-])O)C(NC(=O)CC(O)CCCCCCCCCCC)C(OC(=O)CC(O)CCCCCCCCCCC)C2O)OC(COC2(C(=O)[O-])CC(OC3(C(=O)[O-])CC(OC4(C(=O)[O-])CC(O)C(O)C(C(O)CO)O4)C(OC4OC(C)C(O)C(O)C4O)C(C(O)CO)O3)C(OC3OC(C(O)CO)C(OP(=O)([O-])O)C(OC4OC(C(O)COC5OC(C(O)CO)C(O)C(O)C5O)C(OP(=O)([O-])O)C(OC5OC(COC6OC(CO)C(O)C(O)C6O)C(O)C(OC6OC(CO)C(O)C(O)C6OC6OC(COC7OC(C(O)CO)C(O)C(O)C7O)C(O)C(O)C6O)C5O)C4O)C3O)C(C(O)CO)O2)C1OP(=O)([O-])O

The same reaction in each source database:
- BiGG COLIPAtex (Core oligosaccharide lipid A transport via vector (periplasm to extracellular)): Core oligosaccharide lipid A [extracellular] = Core oligosaccharide lipid A [periplasm]
- BiGG EX_colipa_e (Core oligosaccharide lipid A exchange): Core oligosaccharide lipid A [model boundary] = Core oligosaccharide lipid A [extracellular]
- ModelSEED rxn08244 (core oligosaccharide lipid A transport via vector (periplasm to extracellular); COLIPAtex; core oligosaccharide lipid A transport via vector): core oligosaccharide lipid A [outside] = core oligosaccharide lipid A [inside]
